MNXR150520: aliphatic (R)-hydroxynitrile lyase

Reaction: butan-2-one (MNXM146122) + hydrogen cyanide (MNXM727657) = (2R)-2-hydroxy-2-methylbutanenitrile (MNXM726887)
Mass and charge balanced.
Compounds:
- butan-2-one (MNXM146122; chebi:28398), C4H8O, charge 0, SMILES CCC(C)=O
- hydrogen cyanide (MNXM727657; chebi:18407), CHN, charge 0, SMILES [H]C#N
- (2R)-2-hydroxy-2-methylbutanenitrile (MNXM726887; metacycM:CPD-12699), C5H9NO, charge 0, SMILES CC[C@](C)(O)C#N
EC numbers: 4.1.2.46 (aliphatic (R)-hydroxynitrile lyase)

The same reaction in each source database:
- MetaCyc RXN-11733: (2R)-2-hydroxy-2-methylbutanenitrile => hydrogen cyanide + butan-2-one
